Lockwood2006 - Alzheimer's Disease PBPK model (BioModels BIOMD0000000673)

Publication: PMID 16906456, doi:10.1007/s11095-006-9048-8

Lockwood2006 - AlzheimersDisease PBPK model
A mathematical model to predict the effectiveness of CI-1017 (muscarinic agonist) for Alzheimer's disease by evaluating changes in ADAS-cog score.
This model is described in the article:
Application of clinical trial simulation to compare proof-of-concept study designs for drugs with a slow onset of effect; an example in Alzheimer's disease.
Lockwood P, Ewy W, Hermann D, Holford N.
Pharm. Res. 2006 Sep; 23(9): 2050-2059
Abstract:
OBJECTIVE: Clinical trial simulation (CTS) was used to select a robust design to test the hypothesis that a new treatment was effective for Alzheimer's disease (AD). Typically, a parallel group, placebo controlled, 12-week trial in 200-400 AD patients would be used to establish drug effect relative to placebo (i.e., Ho: Drug Effect = 0). We evaluated if a crossover design would allow smaller and shorter duration trials. MATERIALS AND METHODS: A family of plausible drug and disease models describing the time course of the AD assessment scale (ADAS-Cog) was developed based on Phase I data and literature reports of other treatments for AD. The models included pharmacokinetic, pharmacodynamic, disease progression, and placebo components. Eight alternative trial designs were explored via simulation. One hundred replicates of each combination of drug and disease model and trial design were simulated. A 'positive trial' reflecting drug activity was declared considering both a dose trend test (p < 0.05) and pair-wise comparisons to placebo (p < 0.025). RESULTS: A 4 x 4 Latin Square design was predicted to have at least 80% power to detect activity across a range of drug and disease models. The trial design was subsequently implemented and the trial was completed. Based on the results of the actual trial, a conclusive decision about further development was taken. The crossover design provided enhanced power over a parallel group design due to the lower residual variability. CONCLUSION: CTS aided the decision to use a more efficient proof of concept trial design, leading to savings of up to US 4 M dollars in direct costs and a firm decision 8-12 months earlier than a 12-week parallel group trial.

Compartments: Compartment (size 1)

Rules and equations
- Keq_P = ln(2) / t_half_eq
- Kel_P = ln(2) / t_half_el
- Emax = {-4 if MODEL_TYPE = 2; otherwise {-3 if MODEL_TYPE = 3; otherwise {-6 if MODEL_TYPE = 4; otherwise 0}}}
- n = {4 if MODEL_TYPE = 3; otherwise {3 if MODEL_TYPE = 4; otherwise 0}}
- CeA_U = {{0 * CeA if ANT_AGONIST_COMBINATION = 0; otherwise {0 * CeA if ANT_AGONIST_COMBINATION = 2; otherwise 0}} if MODEL_TYPE = 4; otherwise 0}
- ICea_U = {{0 * CeA if ANT_AGONIST_COMBINATION = 1; otherwise {0 * CeA if ANT_AGONIST_COMBINATION = 2; otherwise 0}} if MODEL_TYPE = 4; otherwise 0}
- Model_Inactive = 0 * CeA
- Model_active_Linear = Beta_A * CeA
- Model_active_Hyperbolic = Emax * CeA / (ECeA_50 + CeA)
- Model_active_Sigmoidal = Emax * CeA^n / (ECeA_50^n + CeA^n)
- Model_active_U_Shaped = Emax * (CeA_U^n / (ECea_U50^n + CeA_U^n) - ICea_U^n / (ICea_U50^n + ICea_U^n))
- PD_CeA = {Model_Inactive if MODEL_TYPE = 0; otherwise {Model_active_Linear if MODEL_TYPE = 1; otherwise {Model_active_Hyperbolic if MODEL_TYPE = 2; otherwise {Model_active_Sigmoidal if MODEL_TYPE = 3; otherwise {Model_active_U_Shaped if MODEL_TYPE = 4; otherwise 0}}}}}
- ADAS_COG_P = Beta_P * Keq_P / (Keq_P - Kel_P) * (exp((-1) * Kel_P * MODEL_TIME) - exp((-1) * Keq_P * MODEL_TIME))
- PD_CeP = ADAS_COG_P
- S = S0 + alpha * MODEL_TIME + PD_CeP + PD_CeA + epsilon

Parameters
S0 = 30; alpha = 0.0164; MODEL_TIME = 1; epsilon = 0; Beta_P = -3; t_half_eq = 6; t_half_el = 7; Beta_A = -0.047; CeA = 25; ECeA_50 = 21; ECea_U50 = 18; ICea_U50 = 38
MODEL_TYPE = 3; ANT_AGONIST_COMBINATION = 0